Cachexia
Organism: Homo sapiens
Source: DisGeNet, disease

Members (10):
- CD27, CDH6, CXCL8, GHRL, IL6, PTGS2, PTHLH, TNF, TNFRSF1A, ZFP36